Glycolysis in Mesomycoplasma hyopneumoniae (strain 232) (Mycoplasma hyopneumoniae)

Class: Carbohydrate degradation

Sub-pathway: D-glyceraldehyde 3-phosphate and glycerone phosphate from D-glucose
Step 2 of 4: Glucose-6-phosphate isomerase, gene pgi (mhp548), UniProt Q600A8, EC 5.3.1.9
  alpha-D-glucose 6-phosphate = beta-D-fructose 6-phosphate [RHEA:11816]
  Location: Cytoplasm
  Function: Catalyzes the reversible isomerization of glucose-6-phosphate to fructose-6-phosphate.
  Evidence for the pathway: by sequence model
Step 3 of 4: ATP-dependent 6-phosphofructokinase, gene pfkA (mhp269), UniProt Q601D3, EC 2.7.1.11
  beta-D-fructose 6-phosphate + ATP = beta-D-fructose 1,6-bisphosphate + ADP + H(+) [RHEA:16109]
  Cofactors: Mg(2+)
  Regulation: Allosterically activated by ADP and other diphosphonucleosides, and allosterically inhibited by phosphoenolpyruvate.
  Location: Cytoplasm
  Evidence for the pathway: by sequence model

Sub-pathway: D-glyceraldehyde 3-phosphate from glycerone phosphate
Step 1 of 1: Triosephosphate isomerase, gene tpiA (mhp277), UniProt P0C0J6, EC 5.3.1.1
  D-glyceraldehyde 3-phosphate = dihydroxyacetone phosphate [RHEA:18585]
  Location: Cytoplasm
  Evidence for the pathway: by sequence model

Sub-pathway: pyruvate from D-glyceraldehyde 3-phosphate
Step 2 of 5: Phosphoglycerate kinase, gene pgk (mhp488), UniProt Q7WZ28, EC 2.7.2.3
  (2R)-3-phosphoglycerate + ATP = (2R)-3-phospho-glyceroyl phosphate + ADP [RHEA:14801]
  Location: Cytoplasm
  Evidence for the pathway: by sequence model
Step 3 of 5: 2,3-bisphosphoglycerate-independent phosphoglycerate mutase, gene gpmI (mhp615), UniProt Q5ZZU2, EC 5.4.2.12
  (2R)-2-phosphoglycerate = (2R)-3-phosphoglycerate [RHEA:15901]
  Cofactors: Mn(2+)
  Function: Catalyzes the interconversion of 2-phosphoglycerate and 3-phosphoglycerate.
  Evidence for the pathway: by sequence model
Step 4 of 5: Enolase, gene eno (mhp129), UniProt Q601S2, EC 4.2.1.11
  (2R)-2-phosphoglycerate = phosphoenolpyruvate + H2O [RHEA:10164]
  Cofactors: Mg(2+)
  Location: Cytoplasm. Secreted. Cell surface
  Evidence for the pathway: by sequence model
